Reaction: nonanoate + 2 H(+) + NADPH = nonanal + NADP(+) + H2O
Mass and charge balanced.
Compounds:
- nonanoate (MNXM12480; chebi:32361), C9H17O2, charge -1, SMILES CCCCCCCCC(=O)[O-]
- H(+) (MNXM1; mnx:PROTON), H, charge 1, SMILES [H+]
- NADPH (MNXM738702; chebi:57783), C21H26N7O17P3, charge -4, SMILES NC(=O)C1=CN([C@@H]2O[C@H](COP(=O)([O-])OP(=O)([O-])OC[C@H]3O[C@@H](N4C=NC5=C4N=CN=C5N)[C@H](OP(=O)([O-])[O-])[C@@H]3O)[C@@H](O)[C@H]2O)C=CC1
- nonanal (MNXM19927; chebi:84268), C9H18O, charge 0, SMILES CCCCCCCCC=O
- NADP(+) (MNXM5; chebi:58349), C21H25N7O17P3, charge -3, SMILES NC(=O)C1=CC=C[N+]([C@@H]2O[C@H](COP(=O)([O-])OP(=O)([O-])OC[C@H]3O[C@@H](N4C=NC5=C4N=CN=C5N)[C@H](OP(=O)([O-])[O-])[C@@H]3O)[C@@H](O)[C@H]2O)=C1
- H2O (WATER; mnx:WATER), H2O, charge 0, SMILES [H]O[H]

The same reaction in each source database:
- Rhea: nonanal + NADP(+) + H2O = nonanoate + NADPH + 2 H(+)
- SABIO-RK: H2O + NADP+ + Nonanal = H+ + NADPH + Nonanoate
- ModelSEED: H2O + NADP + nonanal = NADPH + 2 H+ + Nonanoate

Names: aldehyde dehydrogenase [NAD(P)+]; ALDEHYDE-DEHYDROGENASE-NADORNOP+-RXN.c.metaexp.CPD-8491_CPD-8505_NADP_NADPH; ALDH; aldehyde:NAD(P)+ oxidoreductase; aldehyde dehydrogenase [NAD(P)(+)]
EC numbers: 1.2.1.5 (aldehyde dehydrogenase [NAD(P)(+)])
Source identifiers: Rhea 80819, SABIO-RK 7331, ModelSEED rxn36588
MetaNetX MNXR133376
